Regulon: pyrR regulon
Species: Corynebacterium glutamicum ATCC 13032
Database: Abasy Atlas
Regulator gene: cg1817

Repressed targets (3):
- pyrC (cg1815), dihydroorotase: strong evidence
- pyrB (cg1816), aspartate carbamoyltransferase: strong evidence
- pyrR (cg1817), bifunctional pyrimidine regulatory protein PyrR uracil phosphoribosyltransferase: strong evidence
